Network: HSV US11 to oligoadenylate synthetase (OAS)/RNase L pathway
KEGG network element N00574, Homo sapiens
Type: Pathogen

Definition
US11 -| OAS

Steps
(1) US11 inhibits OAS (OAS1, OAS2, OAS3).

Perturbants
K19438 (US11)  US11; HSV1 RNA-binding protein

Genes
OAS1; 2'-5'-oligoadenylate synthetase 1 (GeneID 4938)
OAS2; 2'-5'-oligoadenylate synthetase 2 (GeneID 4939)
OAS3; 2'-5'-oligoadenylate synthetase 3 (GeneID 4940)

Network maps
NLR signaling (nt06521)
Herpes simplex virus 1 (HSV-1) (nt06168)

Pathways
Herpes simplex virus 1 infection (hsa05168)

Diseases
Herpes simplex virus infection (H00365)

References
Sanchez R and Mohr I. Inhibition of cellular 2'-5' oligoadenylate synthetase by the herpes simplex virus type 1 Us11 protein. J Virol 81:3455-64 (2007) doi:10.1128/JVI.02520-06
